# C1c-C1c:*-*:C1a+C1b+O1a-C1a+C1b+O1a
KEGG reaction class RC00896 (atom-type changes at the reaction centre, the different atoms and the matched atoms)

Substrate-product pairs
* (S)-3-Hydroxybutanoyl-CoA / (R)-3-Hydroxybutanoyl-CoA

Reactions
* (S)-3-Hydroxybutanoyl-CoA <=> (R)-3-Hydroxybutanoyl-CoA (R03276)

Pathways
* Fatty acid degradation (rn00071)
* Butanoate metabolism (rn00650)
* Metabolic pathways (rn01100)

Orthologs
* 3-hydroxyacyl-CoA dehydrogenase / enoyl-CoA hydratase / 3-hydroxybutyryl-CoA epimerase [EC:1.1.1.35 4.2.1.17 5.1.2.3] (K01782)
* 3-hydroxyacyl-CoA dehydrogenase / enoyl-CoA hydratase / 3-hydroxybutyryl-CoA epimerase / enoyl-CoA isomerase [EC:1.1.1.35 4.2.1.17 5.1.2.3 5.3.3.8] (K01825)
